PRPF6: innate immunity interactions
Curated in InnateDB. Organism: Homo sapiens.

- CTNNB1 physically interacts with PRPF6 (physical interaction). coimmunoprecipitation, epithelial cell, colorectal adenocarcinoma cell line, PMID 16230076
- RELA interacts with PRPF6 (physical association; PRPF6 dna). chromatin immunoprecipitation assays, epithelial cell, cervical cancer cell line, PMID 14527995